Reaction: 2-Methylbutanoyl-CoA + Acceptor <-> Reduced acceptor + 2-Methylbut-2-enoyl-CoA (SABIO-RK)